Y 32885
organism not stated, Comparative Toxicogenomics Database, MeSH C460080

Y 32885 results in decreased activity of protein:
- PKN1 (PMID 10998351)
